The Putative Ductin Channel (Ductin) Family (TC 9.B.16)

Transporter Classification Database family. Class 9: Incompletely Characterized Transport Systems; subclass 9.B: Putative transport proteins. 2 transport systems.

9.B.16.1.1  Ductin (vacuolar ATPase subunit c proteolipid)Animals (with ubiquitous homologues)Ductin of Drosophila melanogaster (P23380)
Substrates: molecule

9.B.16.1.2  15 KDa mediatophore complex channel in synaptic vesicles for neurotransmitter (acetyl choline; dopamine; glutamate) release (Birman et al. 1990).
Example: Mediatophore complex channel protein of Torpedo marmorata [Animals]
Substrates: glutamate(2-), acetylcholine, dopamine